# Dimethametryn
KEGG compound C18537

[Properties]
* Formula: C11H21N5S
* Exact mass: 255.1518
* Mol weight: 255.3829

[Classification]
* Pesticides > Pesticides > Herbicides > Triazine herbicides

[Cross-references]
* CAS: 22936-75-0
* PubChem: 124489211
* ChEBI: 81813
